Isotretinoin
Danio rerio, Comparative Toxicogenomics Database, MeSH D015474

Interactions in context:
- CYP26C1 protein affects the metabolism of Isotretinoin (PMID 16455818)

Effects on cell and tissue processes:
- [Ketoconazole affects cellular response to chemical stimulus] which results in decreased abundance of Isotretinoin analog, in Hepatocytes, Cell Line, Intracellular Space (PMID 35608517)
- [Ketoconazole affects cellular response to chemical stimulus] which results in increased metabolism of Isotretinoin analog, in Hepatocytes, Cell Line, Intracellular Space (PMID 35608517)
- [[Ketoconazole affects cellular response to chemical stimulus] which results in increased metabolism of Isotretinoin analog] which results in decreased abundance of Isotretinoin analog, in Hepatocytes, Cell Line, Intracellular Space (PMID 35608517)
- [R 115866 affects cellular response to chemical stimulus] which results in decreased metabolism of Isotretinoin analog, in Hepatocytes, Cell Line, Intracellular Space (PMID 35608517)
- [[R 115866 affects cellular response to chemical stimulus] which results in decreased metabolism of Isotretinoin analog] which results in increased abundance of Isotretinoin analog, in Hepatocytes, Cell Line, Intracellular Space (PMID 35608517)
- [R 115866 affects cellular response to chemical stimulus] which results in increased abundance of Isotretinoin analog, in Hepatocytes, Cell Line, Intracellular Space (PMID 35608517)
- Isotretinoin inhibits the reaction [triphenyl phosphate results in increased pericardium morphogenesis], in Embryo, Nonmammalian, Pericardium (PMID 29529285)
